Pathway figure: Endothelial cell barrier auto-recovery after thrombin challenge
Paper: Injured lung endothelium: mechanisms of self-repair and agonist-assisted recovery (2017 Grover Conference Series). Konstantin G. Birukov, et al. Pulm Circ. 2018 Jan-Mar;8(1):2045893217752660. PMC6022073, Fig. 1

Caption: Mechanism of EC barrier auto-recovery after thrombin challenge. In parallel with rapid activation of the Rho pathway leading to increased EC permeability, thrombin causes activation of Src kinase, which stimulates the Rap1-specific GEF C3G and, via Rap1-Tiam1, turns on the Rac1 signaling. Activation of the Rap1–Rac1 signaling axis downregulates the Rho pathway of barrier disruption and promotes reassembly of AJ complexes and endothelial monolayer barrier restoration.
